clns1a (ZFIN:ZDB-GENE-990415-259)
GO-CAM causal activity model. Organism: Danio rerio.

Annotated activities:
- clns1a acts causally upstream of or within axon extension [mutant phenotype: PMID 16204184]